MIBiG BGC0002322: citrocin

Organism: Citrobacter pasteurii (NCBI taxon 1563222)
Biosynthetic class: ribosomal, RiPP (RiPP type Lasso peptide; precursor peptide citA, core GGVGKIIEYFIGGGVGRYG; other crosslink between residues 1 and 8 (isopeptide bond with threaded tail))
Locus: CDHL01000044.1, positions 4368-8473. Evidence linking the locus to the compound: Heterologous expression
Annotation: completeness unknown, quality questionable.

Compounds
- citrocin: C88H133N23O23, 1879.9945 Da; class Macrocyclic; SMILES CCC(C)[C@@H]1NC(=O)C([C@H](C)CC)NC(=O)C(CCCCCN)NC(=O)CNC(=O)[C@H](C(C)C)NC(=O)CNC(=O)CNC(=O)CC[C@@H](C(=O)N[C@@H](CC2=CC=C(O)C=C2)C(=O)N[C@@H](CC2=CC=CC=C2)C(=O)N[C@H](C(=O)NCC(=O)NCC(=O)NCC(=O)N[C@H](C(=O)NCC(=O)N[C@@H](CCNC(=N)N)C(=O)N[C@@H](CC2=CC=C(O)C=C2)C(=O)NCC(=O)O)C(C)C)[C@H](C)CC)NC1=O; bioactivity: antibacterial at 16.0 micromolar; structure evidence: NMR [doi:10.1074/jbc.ra118.006494]; database ids npatlas:NPA033464

Genes, in cluster order
- citA (CEJ66604.1): Precursor peptide
- citB. predicted role: biosynthetic; domains PF13471
- citC (CEJ66605.1): lasso peptide cyclase. predicted role: biosynthetic; domains mcjC
- CEJ66606.1: ABC transporter, ATP-binding/permease protein. predicted role: transport

References: PMID 30846564, doi:10.1074/jbc.ra118.006494